YBR242W (SGD:S000000446)
GO-CAM causal activity model. Organism: Saccharomyces cerevisiae S288C.

Annotated activities:
- YBR242W has 5'-deoxynucleotidase activity [direct assay: PMID 29752939]
- YBR242W has 5'-nucleotidase activity [direct assay: PMID 29752939]
- YBR242W acts in deoxyribonucleoside monophosphate catabolic process [direct assay: PMID 29752939]
- YBR242W has zinc ion binding [automatically integrated combinatorial: PMID 30358795]
Other statements:
- YBR242W (located in cytoplasm) [high throughput direct assay: PMID 14562095]
- YBR242W (located in nucleus) [high throughput direct assay: PMID 14562095]